Relations of Homo sapiens ZIC4 in Comparative Toxicogenomics Database, through Pathway Commons
This database curates links between chemicals and genes. Its gene-to-gene pairs are inferred by rule, often only because both genes are linked to the same chemical, so the cited papers may not show a direct effect.

ZIC4 is affected by CGP 52608 [PMID 28238834]; S-(1,2-dichlorovinyl)-L-cysteine [PMID 35811015]; Silver [PMID 26551752]; aflatoxin B1 [PMID 27153756]; benzo[a]pyrene [PMID 27901495]; cyclosporin A [PMID 27989131]; ethylparaben [PMID 37690743]; lipopolysaccharide [PMID 35811015]; paracetamol [PMID 26690555, 29067470]; rotenone [PMID 29955902]; sodium arsenite [PMID 28589171]; valproic acid [PMID 17292431, 23179753, 25979313].
ZIC4 is in a complex with RORA.